CTHRC1
Organism: Homo sapiens
Protein name: Collagen triple helix repeat-containing protein 1

Ligands in cell-cell communication lists:
WNT11 (Protein Wnt-11): listed by Cellinker (via LIANA)
WNT3A (Protein Wnt-3a): listed by Cellinker (via LIANA)
WNT5A (Protein Wnt-5a): listed by Cellinker (via LIANA)